Reactions and enzymes of one metabolic pathway
1. geranylgeranyl diphosphate + 5 isopentenyl diphosphate = 5 diphosphate + all-trans-nonaprenyl diphosphate
   enzyme: all-trans-nonaprenyl diphosphate synthase [geranyl-diphosphate specific] (EC 2.5.1.84); all-trans-nonaprenyl diphosphate synthase [geranylgeranyl-diphosphate specific] (EC 2.5.1.85) [Arabidopsis thaliana SPS1, SPS2, SPS3]; (2E,6E)-farnesyl-diphosphate all-trans-nonaprenyl diphosphate synthase (EC 2.5.1.B14)
   note: 5-step reaction   see R07475+R05613+R05612+R05611+R07267; natural substrates
   ids: KEGG R09251; MetaCyc RXN-11486; BRENDA BR49315
Gene names in square brackets are Swiss-Prot proteins with that EC number.

Pathway: nonaprenyl diphosphate biosynthesis II (MetaCyc pathway; reactions matched in BKMS-react)